N-Acetyl-L-glutamate
KEGG compound C00624
Also called: N-Acetyl-L-glutamic acid

Properties
- Formula: C7H11NO5
- Exact mass: 189.0637
- Mol weight: 189.17

Reactions
- Acetyl-CoA + L-Glutamate <=> CoA + N-Acetyl-L-glutamate (R00259, EC 2.3.1.1)
- N-Acetylornithine + L-Glutamate <=> L-Ornithine + N-Acetyl-L-glutamate (R02282, EC 2.3.1.35)
- ATP + N-Acetyl-L-glutamate <=> ADP + N-Acetyl-L-glutamate 5-phosphate (R02649, EC 2.7.2.8)
- N-Acetyl-D-glutamate <=> N-Acetyl-L-glutamate (R13097, EC 5.1.1.25)
- N-Acetyl-L-glutamate <=> L-Glutamate (R13098)

Pathways
- Arginine biosynthesis (map00220)
- D-Amino acid metabolism (map00470)
- Metabolic pathways (map01100)
- Biosynthesis of secondary metabolites (map01110)
- 2-Oxocarboxylic acid metabolism (map01210)
- Biosynthesis of amino acids (map01230)

Modules
- Ornithine biosynthesis, glutamate => ornithine (M00028)
- Arginine biosynthesis, glutamate => acetylcitrulline => arginine (M00845)

Networks
- Urea cycle (nt06010)

Cross-references
- CAS: 1188-37-0
- PubChem: 3897
- ChEBI: 172431 17533 44337
- PDB-CCD: NLG[PDBj]
- J-GLOBAL: J37.497K
